Pathway: putrescine biosynthesis via L-ornithine pathway
Organism: Candida albicans (strain SC5314 / ATCC MYA-2876) (Yeast)

Class: Amine and polyamine biosynthesis

Sub-pathway: putrescine from L-ornithine
Step 1 of 1: Ornithine decarboxylase, gene SPE1 (CAALFM_C100740CA), UniProt P78599, EC 4.1.1.17
  L-ornithine + H(+) = putrescine + CO2 [RHEA:22964]
  Cofactors: pyridoxal 5'-phosphate
  Regulation: Inhibited by antizyme (AZ) OAZ1 in response to polyamine levels. AZ inhibits the assembly of the functional homodimer by binding to ODC monomers and targeting them for ubiquitin-independent proteolytic destruction by the 26S proteasome.
  Location: Cytoplasm
